a 3-acetyl-(3,5R,7R,8R)-3,5,7,8-tetrahydroxynonanoyl-[BryA polyketide synthase] (cpd48458) in ModelSEED biochemistry

formula C25H43N3O15PR2S, charge -1; SMILES *[NH2+][C@@H](COP(=O)([O-])OCC(C)(C)[C@@H](O)C(=O)NCCC(=O)NCCSC(=O)CC(O)(CC(=O)[O-])C[C@H](O)C[C@@H](O)[C@@H](C)O)C(*)=O

MetaCyc 3-Ac-Tetrahydroxynonanoyl-BryA-PKS

Formed in:
- H2O + an acetyl-[BryU acyl-carrier protein] + a (5R,7R,8R)-5,7,8-trihydroxy-3-oxononanoyl-[BryA polyketide synthase] <=> H+ + a 3-acetyl-(3,5R,7R,8R)-3,5,7,8-tetrahydroxynonanoyl-[BryA polyketide synthase] + a holo [BryU acyl-carrier protein] (rxn57656)
Consumed in:
- a 3-acetyl-(3,5R,7R,8R)-3,5,7,8-tetrahydroxynonanoyl-[BryA polyketide synthase] <=> H2O + a 3-acetyl-(5R,7R,8R)-5,7,8-trihydroxynon-2-enoyl-[BryA polyketide synthase] (rxn57937)